# FadR regulon

Organism: Serratia proteamaculans 568
Source: RegPrecise 3
Regulator type: Transcription factor
Regulation mode: activator (repressor)
Size: 13 genes in 11 operons
Method: comparative genomics reconstruction; positions are relative to the first gene's start codon

Regulated operons:
Operon yebV
  Site: AACTGGTCACACCTCAT at -43 (score 4.6)
  yebV (Spro_2106): hypothetical protein
Operon fadR
  Site: ATCTGGTATGATCAGCC at -59 (score 4.4)
  fadR (Spro_2748): Transcriptional regulator for fatty acid degradation FadR, GntR family
Operon fadL
  Sites: CACAGGTCGGACCTATA at -128 (score 3.7); CACTGGTCTGATTTGTC at -104 (score 4.4)
  fadL (Spro_3381): Long-chain fatty acid transport protein
Operon fadE
  Site: AACAGGTCAGACCTCTT at -35 (score 5.1)
  fadE (Spro_0949): Acyl-CoA dehydrogenase, short-chain specific (EC 1.3.99.2)
Operon fadH
  Site: ATCTCATCCGACCACTT at -61 (score 4.9)
  fadH (Spro_4309): 2,4-dienoyl-CoA reductase [NADPH] (EC 1.3.1.34)
Operon fadI-fadJ
  Site: ATCAGGTCAGACCTCTT at -56 (score 5)
  fadI (Spro_3379): FadI component of anaerobic fatty acid oxidation complex
  fadJ (Spro_3378): FadJ component of anaerobic fatty acid oxidation complex
Operon fadD
  Site: AACTGGTCTGCTGAGTT at -57 (score 4.9)
  fadD (Spro_2760): Long-chain-fatty-acid--CoA ligase (EC 6.2.1.3)
Operon fadB-fadA
  Site: ATCTGGTCATACCAGAT at -41 (score 5)
  fadB (Spro_0261): fatty oxidation complex, alpha subunit FadB
  fadA (Spro_0260): fatty oxidation complex, beta subunit FadA
Operon iclR
  Site: AACAGATCCGATGAGCT at -88 (score 4.3)
  iclR (Spro_4491): Acetate operon transcriptional repressor, IclR family
Operon fadM
  Site: TACAGGTCTTACCAGTT at -97 (score 4.3)
  fadM (Spro_1101): Long-chain acyl-CoA thioesterase FadM (EC=3.1.2.-)
Operon fabB
  Site: CGCTGATCGGACTTGTT at -84 (score 3.7)
  fabB (Spro_3368): 3-oxoacyl-(acyl carrier protein) synthase

Biological process: Fatty acid degradation
Effector: Palmitoyl-CoA; Oleoyl-CoA
Regulator family: GntR/Others
Regulator locus tag: Spro_2748
Regulog: FadR - Enterobacteriales
